Relations of Homo sapiens ERCC6L in Comparative Toxicogenomics Database, through Pathway Commons
This database curates links between chemicals and genes. Its gene-to-gene pairs are inferred by rule, often only because both genes are linked to the same chemical, so the cited papers may not show a direct effect.

ERCC6L has its state changed by AQP7 [PMID 11972053, 32406909]; AQP9 [PMID 11972053, 19341753, 32406909]; AS3MT [PMID 28537708, 32406909]; CTSL [PMID 23968587, 32406909]; GSTO1 [PMID 16930657, 32406909]; OGA; PNP [PMID 12928150, 19248796, 32406909]; SLCO1B1 [PMID 16479312, 32406909].
ERCC6L is affected by 17beta-estradiol [PMID 19167446, 20106945]; 2,3,7,8-tetrachlorodibenzodioxine [PMID 21802500, 33387578]; Enterolactone [PMID 19167446]; FR900359 [PMID 37730182]; Manganese [PMID 17175027]; MeIQx [PMID 20816883]; N(alpha)-methyl-L-tryptophan [PMID 31054353]; N-Nitrosopyrrolidine [PMID 32234424]; Polystyrenes [PMID 25102311]; Resveratrol [PMID 19167446]; aflatoxin B1 [PMID 20106945, 22100608, 23630614]; all-trans-retinoic acid [PMID 33167477]; aristolochic acid A [PMID 33212167]; arsenite(3-) [PMID 32406909]; atrazine [PMID 22378314]; benzo[a]pyrene [PMID 21802500, 27901495, 32234424]; benzo[a]pyrene diol epoxide I [PMID 20382639]; bisphenol A [PMID 29275510, 31601247, 34947998]; caffeine [PMID 35688186]; calcitriol [PMID 21592394]; carbamazepine [PMID 25979313]; copper(II) sulfate [PMID 19549813]; coumarin [PMID 35688186]; coumestrol [PMID 19167446]; cyclosporin A [PMID 19159671, 25562108].
ERCC6L is affected by dioxygen [PMID 17175027, 26516004]; enzyme inhibitor [PMID 23301498]; folic acid [PMID 24657277]; fulvestrant [PMID 31601247]; leflunomide [PMID 28988120]; lucanthone [PMID 21148553]; manganese(II) chloride [PMID 17175027]; methotrexate [PMID 24657277]; paracetamol [PMID 22230336]; perfluorooctanoic acid [PMID 36326898]; phenethyl isothiocyanate [PMID 26678675]; quercetin [PMID 21632981]; silicon dioxide [PMID 23806026, 25895662]; sodium arsenite [PMID 28589171, 29301061, 34032870]; sunitinib [PMID 31533062]; testosterone [PMID 21592394]; thapsigargin [PMID 22378314]; triclosan [PMID 30510588]; tunicamycin [PMID 22378314].
ERCC6L is in a complex with G3BP1.